Reaction class: O1a-O2a:*-C1y:C1y-C1y; O1a-O2a:*-C1y:C1y-C1y
KEGG reaction class RC01992 (atom-type changes at the reaction centre, the different atoms and the matched atoms)

[Substrate-product pairs]
- Zeaxanthin / Zeaxanthin diglucoside
- Dioscin / Diosgenin 3-O-beta-D-glucopyranoside

[Reactions]
- Zeaxanthin + 2 UDP-glucose <=> Zeaxanthin diglucoside + 2 UDP (R07574)
- Dioscin + 2 H2O <=> 2 L-Rhamnose + Diosgenin 3-O-beta-D-glucopyranoside (R10582)
